Causal activity model. Organism: Danio rerio.

1. activity of cdh23 [PMID 37575969]
   is causally upstream of or within regulation of ATP metabolic process [PMID 37575969]

Gene products: cdh23

Model: Regulation of ATP metabolic process enabled by cdh23 Drer